A KEGG ortholog group

Reactions catalysed
5'-Methylthioadenosine + H2O <=> Adenine + 5-Methylthio-D-ribose (R01401)

Pathways
Cysteine and methionine metabolism (map00270)
Metabolic pathways (map01100)

Modules
Methionine salvage pathway (M00034)

Functional classification
Enzymes > 3. Hydrolases > 3.2  Glycosylases > 3.2.2  Hydrolysing N-glycosyl compounds > 3.2.2.16  methylthioadenosine nucleosidase

Name of this ortholog: 5'-methylthioadenosine nucleosidase
KEGG ortholog K01244
Symbol: MTN
EC: 3.2.2.16

Genes in model organisms
Arabidopsis thaliana (thale cress): AT4G34840, MTN1
Oryza sativa japonica (Japanese rice): 4339898

Cross-references
GO: 0008930

References
Rzewuski G et al. OsMTN encodes a 5'-methylthioadenosine nucleosidase that is up-regulated during submergence-induced ethylene synthesis in rice (Oryza sativa L.). J Exp Bot 58:1505-14 (2007) doi:10.1093/jxb/erm014
